S-adenosyl-L-methionine biosynthesis in Desulfotalea psychrophila (strain LSv54 / DSM 12343)

Class: Amino-acid biosynthesis

Sub-pathway: S-adenosyl-L-methionine from L-methionine
Step 1 of 1: S-adenosylmethionine synthase, gene metK (DP0801), UniProt Q6AQ43, EC 2.5.1.6
  L-methionine + ATP + H2O = S-adenosyl-L-methionine + phosphate + diphosphate [RHEA:21080]
  Cofactors: Mg(2+), K(+)
  Location: Cytoplasm
  Evidence for the pathway: by sequence model
